# GALC, galactosylceramidase (Macaca mulatta)

Lipid-related gene in the LIPID MAPS Proteome Database (LMP014127). Gene ID 693322. UniProt O02791.

Map Location: chromosome:7
EC Number: 3.2.1.46
Catalytic Activity: D-galactosyl-N-acylsphingosine + H(2)O = D- galactose + N-acylsphingosine.
Disease: Note=Defects in GALC are the cause of globoid cell leukodystrophy (GLD); also known as Krabbe disease. This deficiency results in the insufficient catabolism of several galactolipids that are important in the production of normal myelin.
Function: Hydrolyzes the galactose ester bonds of galactosylceramide, galactosylsphingosine, lactosylceramide, and monogalactosyldiglyceride. Enzyme with very low activity responsible for the lysosomal catabolism of galactosylceramide, a major lipid in myelin, kidney and epithelial cells of small intestine and colon.
Similarity: Belongs to the glycosyl hydrolase 59 family.
Subcellular Location: Lysosome
KEGG pathways: Lysosome; Metabolic pathways; Sphingolipid metabolism
GO function: galactosylceramidase activity (ISS)
GO process: carbohydrate metabolic process (IEA); galactosylceramide catabolic process (ISS)
GO component: lysosome (IEA); mitochondrion (IEA)
Domains: Glycoside hydrolase superfamily; Glycoside hydrolase, catalytic domain; Glycoside hydrolase, family 59